MNXR114690: (R)-2-aza-beta-tyrosyl-[pcp]:FADH2 oxidoreductase

Reaction: FADH2 + (R)-2-Aza-beta-tyrosyl-[pcp] + O2 + chloride = FAD + (R)-2-Aza-3-chloro-beta-tyrosyl-[pcp] + 2 H2O
Not balanced or not checked.
Compounds:
- FADH2 (MNXM1105762; chebi:58307), C27H33N9O15P2, charge -2, SMILES CC1=CC2=C(C=C1C)N(C[C@H](O)[C@H](O)[C@H](O)COP(=O)([O-])OP(=O)([O-])OC[C@H]1O[C@@H](N3C=NC4=C3N=CN=C4N)[C@H](O)[C@@H]1O)C1=C(N2)C(=O)NC(=O)N1
- (R)-2-Aza-beta-tyrosyl-[pcp] (MNXM163991; keggC:C21327), C8H9N2O2S*, charge 0, SMILES [*]SC(=O)C[C@@H](N)C1=NC=C(O)C=C1
- O2 (MNXM735438; chebi:15379), O2, charge 0, SMILES O=O
- chloride (MNXM735978; chebi:17996), Cl, charge -1, SMILES [Cl-]
- FAD (MNXM1364149; chebi:57692), C27H33N9O15P2, charge 0, SMILES CC1=CC2=C(C=C1C)N(C[C@H](O)[C@H](O)[C@H](O)COP(=O)(O)OP(=O)(O)OC[C@H]1O[C@@H](N3C=NC4=C3N=CN=C4N)[C@H](O)[C@@H]1O)C1=NC(=O)NC(=O)C1=N2
- (R)-2-Aza-3-chloro-beta-tyrosyl-[pcp] (MNXM165329; keggC:C21328), C8H8ClN2O2S*, charge 0, SMILES [*]SC(=O)C[C@@H](N)C1=NC(Cl)=C(O)C=C1
- H2O (WATER; mnx:WATER), H2O, charge 0, SMILES [H]O[H]
EC numbers: 1.14.19.-

The same reaction in each source database:
- KEGG R11393 ((R)-2-aza-beta-tyrosyl-[pcp]:FADH2 oxidoreductase): (R)-2-Aza-beta-tyrosyl-[pcp] + FADH2 + Cl- + Oxygen + H+ <=> (R)-2-Aza-3-chloro-beta-tyrosyl-[pcp] + FAD + 2 H2O
